# ENPP3
Organism: Homo sapiens
Identifier: O14638
Protein name: Ectonucleotide pyrophosphatase/phosphodiesterase family member 3

Regulation collected from pathway and interaction resources:
ENPP3 (Ectonucleotide pyrophosphatase/phosphodiesterase family member 3) acts on ENPP3 [HINT, PhosphoSite, iPTMnet; PMID 29717535, 7505270]
AR (Androgen receptor) regulates transcription of ENPP3 [HTRIdb; PMID 20610535]
FOXP3 (Forkhead box protein P3) regulates transcription of ENPP3 [HTRIdb; PMID 20554955]
Transcription factors without a cited paper, each regulates transcription of ENPP3: CEBPA [PAZAR, RegNetwork, TRED, DoRothEA confidence A]
Phosphorylation at Thr205 by ENPP3 [PhosphoSite]
Binding partners, no direction known: GRB2 [DOMINO, SPIKE; PMID 17474147]

Intercellular roles and location: cell surface, cell surface enzyme, extracellular, intracellular, plasma membrane, plasma membrane transmembrane, secreted, transmembrane, transmembrane predicted